SynGO synapse annotation of Npy1r
GO-CAM causal activity model. Organism: Rattus norvegicus.
Rationale: Figure 8 B and C: Immunoelectron microscopy demonstrate localisation of NPYR1 on dense-core vesicles. (thin black arrows mark the immunoreaction product, while DCVs are separately labelled) The paper comments on specificity tests for the antibody used against NPYR1 by staining it on WT and NPY KO mice. However, the data wasn't shown. The rabbit NPY antibody was produced referred from Stanic et al., 2011. (PMID 21452195). Experimental description: male Sprague-Dawley rats were used

Annotated activities:
1. activity of Npy1r [electron microscopy, immunodetection assay: PMID 29775703]
   occurs in: neuronal dense core vesicle (part of brainstem) [PMID 29775703]

Gene products: Npy1r